Data on one enzyme class from the literature (BRENDA) (part 1 of 8)
Reaction: L-tyrosine + tetrahydrobiopterin + O2 = L-Dopa + 4a-hydroxytetrahydrobiopterin
Reaction and mechanism in Rattus norvegicus: L-tyrosine + a 5,6,7,8-tetrahydropteridine + O2 = L-dopa + a 4a-hydroxy-5,6,7,8-tetrahydropteridine (stereochemical analysis of ligand binding) [Goodwill 1998]; L-tyrosine + a 5,6,7,8-tetrahydropteridine + O2 = L-dopa + a 4a-hydroxy-5,6,7,8-tetrahydropteridine (active binding site) [Goodwill 1998]; L-tyrosine + a 5,6,7,8-tetrahydropteridine + O2 = L-dopa + a 4a-hydroxy-5,6,7,8-tetrahydropteridine (mechanism) [Hillas 1996, Daubner 1998]
Natural substrates and products in Rattus norvegicus: L-tyrosine + (6R)-L-erythro-1',2'-dihydroxypropyltetrahydropterin + O2 -> ? (first step in biosynthesis of catecholamines such as norepinephrine, epinephrine and dopamine) [Kaufman 1987, Fujisawa 1987, Tank 1987]; L-tyrosine + tetrahydrobiopterin + O2 -> 3,4-dihydroxy-L-phenylalanine + dihydrobiopterin + H2O (first step in biosynthesis of catecholamines such as norepinephrine, epinephrine and dopamine) [Kaufman 1987, Fujisawa 1987, Tank 1987, Schmitt 1993]; L-tyrosine + tetrahydrobiopterin + O2 -> 3,4-dihydroxy-L-phenylalanine + dihydrobiopterin + H2O (rate-limiting step in catecholamine biosynthesis) [Nelson 1987, Xu 1998, Schmitt 1993]; postinfarct sympathetic hyperactivity differentially stimulates expression of tyrosine hydroxylase and norepinephrine transporter, in vitro stimulation of sympathetic neurons increases tyrosine hydroxylase and norepinephrine synthesis to a greater extent than it stimulates norepinephrine reuptake and the NE transporter, overview [Parrish 2008]; L-tyrosine + tetrahydrobiopterin + O2 -> 3,4-dihydroxy-L-phenylalanine + 4a-hydroxytetrahydrobiopterin + H2O (enzyme ativity regulation by endothelins is mediated by the NO pathway, overview) [Perfume 2008]; L-tyrosine + tetrahydrobiopterin + O2 -> 3,4-dihydroxy-L-phenylalanine + 4a-hydroxytetrahydrobiopterin + H2O (tyrosine hydroxylase is involved in dopamine biosynthesis and the rat nigrostriatal pathway, overview) [Gomes 2008]; L-tyrosine + tetrahydrobiopterin + O2 -> 3,4-dihydroxy-L-phenylalanine + 4a-hydroxytetrahydrobiopterin + H2O [Asmus 2008, Mahoney 2007, Fukuda 2007, Chevalier 2008, Chen 2008, Zhang 2007b, Perfume 2007]; the enzyme is not circadianally regulated by the chromaffin cell clock, overview [Lemos 2007]; L-tyrosine + tetrahydrobiopterin + O2 -> 3,4-dihydroxy-L-phenylalanine + 4a-hydroxytetrahydrobiopterin + H2O (the enzyme catalyzes the rate-limiting step in dopamine biosynthesis, enzyme inhibition in the brain leads to hypothalamic reduced dopamine and DOPAC levels and increased pituitary prolactine, while the norepinephrine levels remain unaltered, overview) [Bodnar 2007]; L-tyrosine + tetrahydrobiopterin + O2 -> 3,4-dihydroxy-L-phenylalanine + 4a-hydroxytetrahydrobiopterin + H2O (the rate-limiting enzyme in the biosynthesis of the catecholamines dopamine, noradrenaline and adrenaline, is regulated acutely by feedback inhibition by the catecholamines and relief of this inhibition by phosphorylation of residue Ser40. Phosphorylation of Ser40 abolishes the binding of dopamine to a high affinity site on the enzyme, thereby increasing the activity of the enzyme, regulation mechanism overview) [Gordon 2008]
Natural substrates and products in Rattus norvegicus: L-tyrosine + tetrahydrobiopterin + O2 -> 3,4-dihydroxy-L-phenylalanine + 4a-hydroxytetrahydrobiopterin + H2O (regulation, overview) [Olianas 2008]; activation of nociceptin/orphanin FQ-NOP receptor system inhibits tyrosine hydroxylase phosphorylation, dopamine synthesis and dopamine D1 receptor signaling in rat nucleus accumbens and dorsal striatum, N/OFQ preferentially inhibits phosphoSer40-enzyme in nucleus accumbens shell, overview [Olianas 2008]; L-tyrosine + tetrahydrobiopterin + O2 -> 3,4-dihydroxy-L-phenylalanine + 4a-hydroxytetrahydrobiopterin + H2O (key enzyme in dopamine biosynthesis, the enzyme is involved in the survival of grafted embryonic dopamine neurons after transplantation, overview) [Terpstra 2007]; neuronal activity, modulated e.g. by KCl, mediates changes in TH expression, overview [Chevalier 2008]; L-tyrosine + tetrahydrobiopterin + O2 -> 3,4-dihydroxy-L-phenylalanine + 4a-hydroxytetrahydrobiopterin + H2O (key enzyme in dopamine biosynthesis, the majority of dopamine is derived from recycling after dopamine exocytosis, but loss in dopamine leads to de novo synthesis of dopamine, due to increased enzyme activity since the feedback enzyme inhibition by dopamine is reduced, regulation, overview) [Wallace 2007]; L-tyrosine + tetrahydropteridine + O2 -> 3,4-dihydroxyphenylalanine + dihydropteridine + H2O [Jin 2008]; L-tyrosine + tetrahydrobiopterin + O2 -> 3,4-dihydroxy-L-phenylalanine + dihydrobiopterin + H2O [Nakashima 2011, Zhang 2014]; L-tyrosine + tetrahydrobiopterin + O2 -> 3,4-dihydroxy-L-phenylalanine + dihydrobiopterin + H2O (best substrate) [Daubner 2013]; L-tyrosine + tetrahydrobiopterin + O2 -> L-dopa + 4a-hydroxytetrahydrobiopterin + H2O [Fatemi Tabatabaie 2017, Chen 2017, Briggs 2014b, Parra 2016, Jorge-Finnigan 2017, Ekhteiari Salmas 2018, Banerjee 2014, Senthilkumaran 2016]
Substrates and products in Rattus norvegicus: L-tyrosine + tetrahydrobiopterin + O2 -> 3,4-dihydroxy-L-phenylalanine + dihydrobiopterin + H2O (product: 3,4-dihydroxy-L-phenylalanine is identical with dopa) [Kaufman 1987, Koizumi 1984, Nelson 1987, Fujisawa 1987, Grima 1985, Tank 1987, Fitzpatrick 1990, Richtand 1985, Okuno 1982, Goodwill 1998, Hillas 1996, Xu 1998, Schmitt 1993, Haavik 1997, Daubner 2000]; L-tyrosine + 6-methyltetrahydropterin + O2 -> ? [Nelson 1987, Tank 1987, Richtand 1985, Goodwill 1998, Hillas 1996, Xu 1998, Royo 2005, Fitzpatrick 2003]; L-tyrosine + 2-amino-4-hydroxy-6,7-dimethyltetrahydropterin + O2 -> ? (synthetic pterin as electron donor) [Fujisawa 1987, Tank 1987]; L-tyrosine + 2-amino-4-hydroxy-6-methyltetrahydropterin + O2 -> ? (synthetic pterin as electron donor) [Fujisawa 1987, Tank 1987]; L-tyrosine + 2-amino-4-hydroxy-6-methyltetrahydropterin + O2 -> ? [Okuno 1982]; 4-bromo-L-phenylalanine + 6-methyltetrahydropterin + O2 -> ? (low activity) [Hillas 1996]; 4-chloro-L-phenylalanine + 6-methyltetrahydropterin + O2 -> ? [Hillas 1996]; 4-fluoro-L-phenylalanine + 6-methyltetrahydropterin + O2 -> ? [Hillas 1996]; 4-methoxy-L-phenylalanine + 6-methyltetrahydropteridine + O2 -> ? [Hillas 1996]; 4-methyl-L-phenylalanine + 6-methyltetrahydropterin + O2 -> ? [Hillas 1996]; L-phenylalanine + tetrahydropteridine + 2 O2 -> 3,4-dihydroxy-L-phenylalanine + dihydropteridine + 2 H2O [Hillas 1996]; 4-substituted substrate analogues get hydroxylated at position 4 or 3, the latter is preferred with big-sized substituents, multiply hydroxylated products occur as well [Hillas 1996]; L-phenylalanine + tetrahydropteridine + 2 O2 -> 3,4-dihydroxy-L-phenylalanine + dihydropteridine + 2 H2O (wild-type and mutants) [Daubner 2000]; L-phenylalanine + tetrahydropteridine + O2 -> L-tyrosine + dihydropteridine + H2O (recombinant wild-type and mutant) [Daubner 1998]; L-tyrosine + tetrahydrobiopterin + O2 -> 3,4-dihydroxy-L-phenylalanine + dihydrobiopterin + H2O (recombinant wild-type and mutant; product: 3,4-dihydroxy-L-phenylalanine is identical with dopa) [Daubner 1998]; L-tyrosine + tetrahydropterin + O2 -> ? [Royo 2005]; L-Tyr + DL-6-methyl-5,6,7,8-tetrahydropterin + O2 -> ? (significant activity at a concetration of DL-6-methyl-5,6,7,8-tetrahydropterine: 1.5 mM) [Khan 2004]; L-tyrosine + 6,7-dimethyl-2-amino-4-hydroxy-5,6,7,8-tetrahydopteridine + O2 -> ? [Chuenkova 2006, Talas 2006]; L-tyrosine + 6,7-dimethyl-2-amino-4-hydroxy-5,6,7,8-tetrahydopteridine + O2 -> 3,4-dihydroxyphenylalanine + ? [Patsenka 2005]
Substrates and products in Rattus norvegicus: L-tyrosine + 6-methyl-tetrahydrobiopterin + O2 -> 3,4-dihydroxy-L-phenylalanine + 6-methyl-4a-hydroxytetrahydrobiopterin [Perfume 2008, Talas 2009]; L-tyrosine + tetrahydrobiopterin + O2 -> 3,4-dihydroxy-L-phenylalanine + 4a-hydroxytetrahydrobiopterin + H2O [Perfume 2008, Gomes 2008, Bodnar 2007, Gordon 2008, Olianas 2008, Terpstra 2007, Wallace 2007, Tank 2008, Lehtonen 2009, Daubner 2011, Eser 2010, Wang 2011]; L-tyrosine + 6-methyltetrahydrobiopterin + O2 -> 3,4-dihydroxy-L-phenylalanine + 6-methyl-4a-hydroxytetrahydrobiopterin [Chen 2008, Perfume 2007]; L-tyrosine + 5,6,7,8-tetrahydrobiopterin + O2 -> 3,4-dihydroxy-L-phenylalanine + 4a-hydroxytetrahydrobiopterin [Wang 2009, Chow 2009]; L-tyrosine + DL-6-methyl-5,6,7,8-tetrahydropterin + O2 -> ? [Chow 2009]; L-phenylalanine + 6-methyltetrahydrobiopterin + O2 -> ? [Daubner 2013]; L-tryptophan + 6-methyltetrahydrobiopterin + O2 -> ? (worst substrate) [Daubner 2013]; L-tyrosine + 6-methyltetrahydrobiopterin + O2 -> 3,4-dihydroxy-L-phenylalanine + 6-methyl-4a-hydroxytetrahydrobiopterin (best substrate) [Daubner 2013]; L-tyrosine + tetrahydrobiopterin + O2 -> L-dopa + 4a-hydroxytetrahydrobiopterin + H2O [Ekhteiari Salmas 2018]
Cofactors in Rattus norvegicus: (RS)-6-methyl-5,6,7,8-tetrahydropterin [Royo 2005]; tetrahydrobiopterin [Royo 2005, Perfume 2008, Gomes 2008, Asmus 2008, Bodnar 2007, Mahoney 2007, Olianas 2008, Fukuda 2007, Terpstra 2007, Chevalier 2008, Chen 2008, Zhang 2007b, Perfume 2007, Wallace 2007, Tank 2008, Wang 2009, Lehtonen 2009, Chow 2009, Talas 2009, Nakashima 2011, Daubner 2013, Zhang 2014]; 6-methyl-tetrahydrobiopterin [Perfume 2008]; tetrahydrobiopterin (binding of dopamine to the high-affinity site of the enzyme decreases Vmax and increases the Km for the cofactor tetrahydrobiopterin, while binding of dopamine to the low affinity site regulates tyrosine hydroxylase activity by increasing the Km for tetrahydrobiopterin) [Gordon 2008]; 6-Methyl-5,6,7,8-tetrahydropterin [Chen 2008]; 6-methyltetrahydrobiopterin [Perfume 2007]
Metals and ions in Rattus norvegicus: phosphate (activated enzyme contains: 0.75 mol per mol of subunit) [Nelson 1987]; Iron (0.1 atom per subunit) [Fitzpatrick 1990]; phosphate (1 covalently bound residue per subunit) [Fitzpatrick 1990]; NaCl (activates) [Richtand 1985]; phosphate (1 mol per mol of subunit) [Richtand 1985]; Iron [Haavik 1997, Daubner 1998, Daubner 2011]; Fe2+ (required for activity) [Chow 2009]; Fe2+ [Eser 2010, Wang 2011]
Activators (+) in Rattus norvegicus: RNA (below 0.015 mg/ml activation, rat brain enzyme contains RNA, about 10% of the total mass) [Nelson 1987]; heparin (0.1 mg/ml, activates) [Tank 1987, Richtand 1985]; activation by phosphorylation [Tank 1987, Richtand 1985, Haavik 1997]; phosphatidylinositol (0.1 mg/ml activates) [Tank 1987, Richtand 1985]; SDS (0.01%, activates) [Tank 1987]; Dextran sulfate (activates the enzyme in the crude extract, less effective with the purified enzyme) [Okuno 1982]; heparin (activates the enzyme in the crude extract, less effective with the purified enzyme) [Okuno 1982]; phosphatidyl-L-serine (no stimulation) [Okuno 1982]; phosphatidylinositol (no stimulation) [Okuno 1982]; Phospholipid (no stimulation) [Okuno 1982]; long lasting induction of expression in anterior and posterior locus coelereus after injection of vindeburnol, i.e. RU24722, can be reversed by housing of the animals at 28°C [Schmitt 1993]; postinfarct sympathetic hyperactivity differentially stimulates expression of tyrosine hydroxylase and norepinephrine transporter, in vitro stimulation of sympathetic neurons increases tyrosine hydroxylase and norepinephrine synthesis to a greater extent than it stimulates norepinephrine reuptake and the NE transporter, overviewoverview [Parrish 2008]; endothelin-1 (effects of long-term modulation at different concentrations, overview) [Perfume 2008]; endothelin-2 (effects of long-term modulation at different concentrations, overview) [Perfume 2008]; phosphorylation of Ser40 abolishes the binding of dopamine to a high affinity site on the enzyme, thereby increasing the activity of the enzyme, the low-affinity dopamine-binding site is able to regulate tyrosine hydroxylase activity in both the non-phosphorylated and pSer40 forms of the enzyme, with dissociation of dopamine from the site increasing activity 12fold and 9fold respectively [Gordon 2008]; 5-aminoimidazole-4-carboxamide-1-beta-4-ribofuranoside activates the enzyme via AMP-activated protein kinase activation, AMP-activated protein kinase activates the enzyme by reversible phosphorylation at Ser19, Ser31, and Ser40 [Fukuda 2007]; KCl induces the enzyme through activation of protein kinase C and protein kinase A, inhibition of induction by inhibitors H89 and SQ22536, but not by inhibitor PP2, overview [Chevalier 2008]; no activation by ETA and ETB selective agonists sarafotoxin S6b and IRL-1620, respectively [Perfume 2007]; L-Dopa (L-DOPA treatment (20-200 microM) increases the levels of dopamine by 226%-504% after 3-6 h of treatment and enhances the activities of tyrosine hydroxylase and aromatic L-amino acid decarboxylase) [Jin 2008]
Activators (+) in Rattus norvegicus: 7,12-dimethylbenz[a]anthracene (tyrosine hydroxylase activity increases in the rat heart treated with 7,12-dimethylbenz[a]anthracene) [Talas 2009]; Hsc70 (Hsc70 physically and functionally interacts with TH to regulate the enzyme activity and synaptic vesicle targeting) [Parra 2016]
Inhibitors (-) in Rattus norvegicus: L-Dopa [Kaufman 1987, Haavik 1997]; 3,4-Dihydroxystyrene [Koizumi 1984]; RNA (above 0.015 mg/ml) [Nelson 1987]; Catecholamines [Fujisawa 1987]; dopamine [Fujisawa 1987, Olianas 2008]; epinephrine [Fujisawa 1987]; norepinephrine [Fujisawa 1987]; O2 [Fujisawa 1987]; 5-[(3-azido-6-nitrobenzylidene)amino]-2,6-diamino-4-pyrimidinone (competitive against tetrahydrobiopterin) [Goodwill 1998]; dopamine quinone (covalent modification and inactivation) [Xu 1998]; L-Dopa (modest feedback inhibition) [Xu 1998]; DL-6-methyl-5,6,7,8-tetrahydropterine (3.0-4.5 mM) [Khan 2004]; 1,2,3,4-tetrahydropapaveroline (50% inhibition at 7.5 microM) [Patsenka 2005]; salsolinol (50% inhibition at 35.4 microM and 4.1 microM when assayed at 6,7-dimethyl-2-amino-4-hydroxy-5,6,7,8-tetrahydopteridine concentration of 0.5 mM or 0.25 mM, respectively) [Patsenka 2005]; endothelin-1 (effects of long-term modulation at different concentrations, overview) [Perfume 2008]; endothelin-2 (effects of long-term modulation at different concentrations, overview) [Perfume 2008]; alpha-methyl-L-tyrosine (in vivo injection into the neurointermediate lobe of the pituitary gland, i.e. the intracerebro-ventricular and intra-arcuatus injection, leads to reduced synthesis of dopamine and DOPA, but not of norepinephrine, and leads to increased contents of pituitary prolactin, overview) [Bodnar 2007]; adrenaline [Gordon 2008]; dopamine (binding kinetics and regulatory function, overview, phosphorylation of Ser40 abolishes the binding of dopamine to a high affinity site on the enzyme, thereby increasing the activity of the enzyme. Binding of dopamine to the high-affinity site also decreases Vmax and increases the Km for the cofactor tetrahydrobiopterin, while binding of dopamine to the low affinity site regulates tyrosine hydroxylase activity by increasing the Km for tetrahydrobiopterin) [Gordon 2008]; noradrenaline [Gordon 2008]; nociceptin/orphanin FQ-NOP receptor system (activation of nociceptin/orphanin FQ-NOP receptor system inhibits tyrosine hydroxylase phosphorylation, dopamine synthesis and dopamine D1 receptor signaling in rat nucleus accumbens and dorsal striatum, N/OFQ preferentially inhibits phosphoSer40-enzyme in nucleus accumbens shell, overview) [Olianas 2008]; PD-098059, compound C, i.e. 6-[4-(2-piperidin-1-yl-ethoxy)-phenyl]-3-pyridin-4-yl-pyrrazolo[1,5-a]-pyrimidine, and 5'-amino-5'-dAdo inhibit the activation of the enzyme by AMP-activated protein kinase, PD-098059 specifically inhibits phosphorylation at Ser31 without affecting phosphorylation at Ser19 and Ser40 [Fukuda 2007]
Inhibitors (-) in Rattus norvegicus: chronic administration of the antipsychotic drug haloperidol causes a significant increase in locomotor activity and lower levels of tyrosine hydroxylase immunoreactivity in the caudate putamen of the striatum, another drug, quetiapine, does not cause effects to the same extent and protects the cell and tyrosine hydoxylase against oxidative stress-induced damage, overview [Zhang 2007b]; endothelin-1 and endothelin-3 inhibit the enzyme by inhibiting enzyme phosphorylation at Ser19, Ser31, and Ser40, but the response is abolished by selective ETA and ETB antagonists BQ-610 and BQ-788, respectively. The inhibitory effect of endothelins is also reversed by Nomega-nitro-L-arginine methyl ester and 7-nitroindazole, 1H-[1,2,4]-oxadiazolo[4,3-alpha]quinozalin-1-one, and KT-5823, respectively, no inhibition of tyrosine hydroxylase by ETA and ETB selective agonists sarafotoxin S6b and IRL-1620, respectively, detailed overview [Perfume 2007]; dopamine (end product inhibition) [Wallace 2007]; L-Dopa (Increased levels of intracellular L-DOPA inhibits tyrosine hydroxylase activity by end-product inhibition at early time points, L-DOPA (20-200 microM) treatment leads to a 562%-937% increase in L-DOPA influx at 1 h, which inhibits the activity of tyrosine hydroylase during the same period.) [Jin 2008]; the tyrosine hydroxylase activity decreases in the hearts of rats administrated 7,12-dimethylbenz[a]anthracene + 1-isopropyl-3-methylbenzimidazole-2-selenone and 7,12-dimethylbenz[a]anthracene + 1,3-di-p-methoxybenzylpyrimidine-2-selenone according to 7,12-dimethylbenz[a]anthracene group [Talas 2009]; dopamine (feedback inhibitor, competitively with tetrahydrobiopterin) [Daubner 2011]; epinephrine (feedback inhibitor) [Daubner 2011]; norepinephrine (feedback inhibitor) [Daubner 2011]; dopamine (1.8% residual activity at 0.01 mM) [Briggs 2014b]
Ki in Rattus norvegicus: inhibition kinetics [Gordon 2008]
IC50 in Rattus norvegicus: 0.000595 mM for dopamine (pH and temperature not specified in the publication) [Briggs 2014b]

Enzyme: EC 1.14.16.2: tyrosine 3-monooxygenase.
Class: Oxidoreductases > Acting on paired donors, with incorporation or reduction of molecular oxygen > With reduced pteridine as one donor, and incorporation of one atom of oxygen into the other donor
Synonyms: CAT-2, DTH1, DTH2, hTH2, L-tyrosine hydroxylase, monophenol monooxygenase, oxygenase, tyrosine 3-mono-, TH, TH1, TH2, TyrH, tyrosinase, tyrosine 3-hydroxylase, tyrosine 3-monooxygenase, tyrosine hydroxylase, tyrosine hydroxylase type 1, tyrosine-3-mono-oxygenase, tyrosine-3-monooxygenase
BRENDA pathways: (S)-reticuline biosynthesis; catecholamine biosynthesis
MetaCyc pathways: (S)-reticuline biosynthesis I; (S)-reticuline biosynthesis II; betalamic acid biosynthesis; catecholamine biosynthesis; rosmarinic acid biosynthesis II
KEGG pathways: Biosynthesis of secondary metabolites; Folate biosynthesis; Isoquinoline alkaloid biosynthesis; Tyrosine metabolism
Protein in Rattus norvegicus: studied in [Kaufman 1987, Koizumi 1984, Nelson 1987, Fujisawa 1987, Grima 1985, Tank 1987, Fitzpatrick 1990, Richtand 1985, Okuno 1982, Goodwill 1998, Hillas 1996, Schmitt 1993, Haavik 1997, Royo 2005, Fitzpatrick 2003, Gonzalez-Cuello 2004, Khan 2004, Royo 2006, Chuenkova 2006, Talas 2006, Moura 2005, Patsenka 2005, Gomes 2008, Asmus 2008, Lemos 2007]; studied in [Gordon 2008, Fukuda 2007, Wallace 2007, Jin 2008, Tank 2008, Lehtonen 2009, Chow 2009, James 2008, Lee 2008b, Talas 2009, Daubner 2011, Eser 2010, Wang 2011, Nakashima 2011, Zhang 2014, Fatemi Tabatabaie 2017, Chen 2017, Senthilkumaran 2016]; PC12 cells [Xu 1998]; Th (P04177) [Daubner 2000, Daubner 1998, Wang 2009, Daubner 2013, Briggs 2014b, Parra 2016, Jorge-Finnigan 2017, Ekhteiari Salmas 2018, Banerjee 2014]; Sprague-Dawley rats [Parrish 2008, Chen 2008]; male sprague-dawley rats [Perfume 2008, Olianas 2008, Perfume 2007]; male Wistar rats [Bodnar 2007]; Sprague-Dawley rat, female animals [Mahoney 2007]; SpragueDawley rats [Hayakawa 2008]; male E14 Fisher 344 rats [Terpstra 2007]; pregnant Sprague-Dawley rats [Chevalier 2008]; male Sprague-Dawley albino rats [Zhang 2007b]

References:
[Kaufman 1987] Kaufman, S. Aromatic amino acid hydroxylases (1987), The Enzymes, 3rd Ed. (Boyer, P. D. , ed. ), 18, 217-282.
[Koizumi 1984] Koizumi, S.; Matsushima, Y.; Nagatsu, T.; Linuma, H.; Takeuchi, T.; Umezawa, H. 3,4-Dihydroxystyrene, a novel microbial inhibitor for phenylalanine hydroxylase and other pteridine-dependent monooxygenases (1984), Biochim. Biophys. Acta, 789, 111-118.
[Nelson 1987] Nelson, T.J.; Kaufman, S. Interaction of tyrosine hydroxylase with ribonucleic acid and purification with DNA-cellulose or poly(A)-sepharose affinity chromatography (1987), Arch. Biochem. Biophys., 257, 69-84.
[Fujisawa 1987] Fujisawa, H.; Okuno, S. Tyrosine 3-monooxygenase from rat adrenals (1987), Methods Enzymol., 142, 63-71.
[Grima 1985] Grima, A.; Lamouroux, F.; Blanot, F.; Biguet, N.F.; Mallet, J. Complete coding sequence of rat tyrosine hydroxylase mRNA (1985), Proc. Natl. Acad. Sci. USA, 82, 617-621.
[Tank 1987] Tank, A.W.; Weiner, N. Tyrosine 3-monooxygenase from rat pheochromocytoma (1987), Methods Enzymol., 142, 71-82.
[Fitzpatrick 1990] Fitzpatrick, P.F.; Chlumsky, L.J.; Dauber, S.C.; O' Malley, K.L. Expression of rat tyrosine hydroxylase in insect tissue culture cells and purification and characterization of the cloned enzyme (1990), J. Biol. Chem., 265, 2042-2047.
[Richtand 1985] Richtand, N.M.; Inagami, T.; Misono, K.; Kuczenski, R. Purification and characterization of rat striatal tyrosine hydroxylase. Comparison of the activation by cyclic AMP-dependent phosphorylation and by other effectors (1985), J. Biol. Chem., 260, 8465-8473.
[Okuno 1982] Okuno, S.; Fujisawa, H. Purification and some properties of tyrosine 3-monooxygenase from rat adrenal (1982), Eur. J. Biochem., 122, 49-55.
[Goodwill 1998] Goodwill, K.E.; Sabatier, C.; Stevens, R.C. Crystal structure of tyrosine hydroxylase with bound cofactor analog and iron at 2.3.ANG. resolution: self-hydroxylation of Phe300 and the pterin-binding site (1998), Biochemistry, 37, 13437-13445.
[Hillas 1996] Hillas, P.J.; Fitzpatrick, P.F. A mechanism for hydroxylation by tyrosine hydroxylase based on partitioning of substituted phenylalanines (1996), Biochemistry, 35, 6969-6975.
[Xu 1998] Xu, Y.; Stokes, A.H.; Roskoski, R.Jr.; Vrana, K.E. Dopamine, in the presence of tyrosinase, covalently modifies and inactivates tyrosine hydroxylase (1998), J. Neurosci. Res., 54, 691-697.
[Schmitt 1993] Schmitt, P.; Reny-Palasse, V.; Bourde, O.; Garcia, C.; Pujol, J.F. Further characterization of the long-term effect of RU24722 on tyrosine hydroxylase in the rat locus coeruleus (1993), J. Neurochem., 61, 1423-1429.
[Haavik 1997] Haavik, J. L-DOPA is a substrate for tyrosine hydroxylase (1997), J. Neurochem., 69, 1720-1728.
[Daubner 2000] Daubner, S.C.; Melendez, J.; Fitzpatrick, P.F. Reversing the substrate specificities of phenylalanine and tyrosine hydroxylase: aspartate 425 of tyrosine hydroxylase is essential for L-DOPA formation (2000), Biochemistry, 39, 9652-9661.
[Daubner 1998] Daubner, S.C.; Fitzpatrick, P.F. Mutation to phenylalanine of tyrosine 371 in tyrosine hydroxylase increases the affinity for phenylalanine (1998), Biochemistry, 37, 16440-16444.
[Royo 2005] Royo, M.; Fitzpatrick, P.F.; Daubner, S.C. Mutation of regulatory serines of rat tyrosine hydroxylase to glutamate: effects on enzyme stability and activity (2005), Arch. Biochem. Biophys., 434, 266-274.
[Fitzpatrick 2003] Fitzpatrick, P.F.; Ralph, E.C.; Ellis, H.R.; Willmon, O.J.; Daubner, S.C. Characterization of metal ligand mutants of tyrosine hydroxylase: insights into the plasticity of a 2-histidine-1-carboxylate triad (2003), Biochemistry, 42, 2081-2088.
[Gonzalez-Cuello 2004] Gonzalez-Cuello, A.; Milanes, M.V.; Laorden, M.L. Increase of tyrosine hydroxylase levels and activity during morphine withdrawal in the heart (2004), Eur. J. Pharmacol., 506, 119-128.
[Khan 2004] Khan, H.A. Analytical characterization of a sensitive radioassay for tyrosine hydroxylase activity in rodent striatum (2004), Neurochem. Res., 29, 1467-1472.
[Royo 2006] Royo, M.; Colette Daubner, S. Kinetics of regulatory serine variants of tyrosine hydroxylase with cyclic AMP-dependent protein kinase and extracellular signal-regulated protein kinase 2 (2006), Biochim. Biophys. Acta, 1764, 786-792.
[Chuenkova 2006] Chuenkova, M.V.; Pereiraperrin, M. Enhancement of tyrosine hydroxylase expression and activity by Trypanosoma cruzi parasite-derived neurotrophic factor (2006), Brain Res., 1099, 167-175.
[Talas 2006] Talas, Z.S.; Yurekli, M. The effects of enalapril maleate and cold stress exposure on tyrosine hydroxylase activity in some rat tissues (2006), Cell Biochem. Funct., 24, 537-540.
[Moura 2005] Moura, E.; Pinho Costa, P.M.; Moura, D.; Guimaraes, S.; Vieira-Coelho, M.A. Decreased tyrosine hydroxylase activity in the adrenals of spontaneously hypertensive rats (2005), Life Sci., 76, 2953-2964.
[Patsenka 2005] Patsenka, A.; Antkiewicz-Michaluk, L. Inhibition of rodent brain monoamine oxidase and tyrosine hydroxylase by endogenous compounds - 1,2,3,4-tetrahydro-isoquinoline alkaloids (2005), Pol. J. Pharmacol., 56, 727-734.
[Parrish 2008] Parrish, D.C.; Gritman, K.; Van Winkle, D.M.; Woodward, W.R.; Bader, M.; Habecker, B.A. Postinfarct sympathetic hyperactivity differentially stimulates expression of tyrosine hydroxylase and norepinephrine transporter (2008), Am. J. Physiol. Heart Circ. Physiol., 294, H99-H106.
[Perfume 2008] Perfume, G.; Nabhen, S.L.; Riquelme Barrera, K.; Otero, M.G.; Bianciotti, L.G.; Vatta, M.S. Long-term modulation of tyrosine hydroxylase activity and expression by endothelin-1 and -3 in the rat anterior and posterior hypothalamus (2008), Am. J. Physiol. Regul. Integr. Comp. Physiol., 294, R905-R914.
[Gomes 2008] Gomes, M.Z.; Raisman-Vozari, R.; Del Bel, E.A. A nitric oxide synthase inhibitor decreases 6-hydroxydopamine effects on tyrosine hydroxylase and neuronal nitric oxide synthase in the rat nigrostriatal pathway (2008), Brain Res., 1203, 160-169.
[Asmus 2008] Asmus, S.E.; Anderson, E.K.; Ball, M.W.; Barnes, B.A.; Bohnen, A.M.; Brown, A.M.; Hartley, L.J.; Lally, M.C.; Lundblad, T.M.; Martin, J.B.; Moss, B.D.; Phelps, K.D.; Phillips, L.R.; Quilligan, C.G.; Steed, R.B.; Terrell, S.L.; Warner, A.E. Neurochemical characterization of tyrosine hydroxylase-immunoreactive interneurons in the developing rat cerebral cortex (2008), Brain Res., 1222, 95-105.
[Lemos 2007] Lemos, D.R.; Goodspeed, L.; Tonelli, L.; Antoch, M.P.; Ojeda, S.R.; Urbanski, H.F. Evidence for circadian regulation of activating transcription factor 5 but not tyrosine hydroxylase by the chromaffin cell clock (2007), Endocrinology, 148, 5811-5821.
[Bodnar 2007] Bodnar, I.; Hechtl, D.; Szekacs, D.; Olah, M.; Nagy, G.M. Effect of local (intracerebral and intracerebroventricular) administration of tyrosine hydroxylase inhibitor on the neuroendocrine dopaminergic neurons and prolactin release (2007), Ideggyogy. Sz., 60, 177-181.
[Mahoney 2007] Mahoney, M.M.; Ramanathan, C.; Smale, L. Tyrosine hydroxylase positive neurons and their contacts with vasoactive intestinal polypeptide-containing fibers in the hypothalamus of the diurnal murid rodent, Arvicanthis niloticus (2007), J. Chem. Neuroanat., 33, 131-139.
[Hayakawa 2008] Hayakawa, T.; Kuwahara, S.; Maeda, S.; Tanaka, K.; Seki, M. Fine structural survey of tyrosine hydroxylase immunoreactive terminals in the myenteric ganglion of the rat duodenum (2008), J. Chem. Neuroanat., 36, 191-196.
[Gordon 2008] Gordon, S.L.; Quinsey, N.S.; Dunkley, P.R.; Dickson, P.W. Tyrosine hydroxylase activity is regulated by two distinct dopamine-binding sites (2008), J. Neurochem., 106, 1614-1623.
[Olianas 2008] Olianas, M.C.; Dedoni, S.; Boi, M.; Onali, P. Activation of nociceptin/orphanin FQ-NOP receptor system inhibits tyrosine hydroxylase phosphorylation, dopamine synthesis and dopamine D1 receptor signaling in rat nucleus accumbens and dorsal striatum (2008), J. Neurochem., 107, 544-556.
[Fukuda 2007] Fukuda, T.; Ishii, K.; Nanmoku, T.; Isobe, K.; Kawakami, Y.; Takekoshi, K. 5-Aminoimidazole-4-carboxamide-1-beta-4-ribofuranoside stimulates tyrosine hydroxylase activity and catecholamine secretion by activation of AMP-activated protein kinase in PC12 cells (2007), J. Neuroendocrinol., 19, 621-631.
[Terpstra 2007] Terpstra, B.T.; Collier, T.J.; Marchionini, D.M.; Levine, N.D.; Paumier, K.L.; Sortwell, C.E. Increased cell suspension concentration augments the survival rate of grafted tyrosine hydroxylase immunoreactive neurons (2007), J. Neurosci. Methods, 166, 13-19.
[Chevalier 2008] Chevalier, J.; Derkinderen, P.; Gomes, P.; Thinard, R.; Naveilhan, P.; Vanden Berghe, P.; Neunlist, M. Activity-dependent regulation of tyrosine hydroxylase expression in the enteric nervous system (2008), J. Physiol., 586, 1963-1975.
[Chen 2008] Chen, X.; Xu, L.; Radcliffe, P.; Sun, B.; Tank, A.W. Activation of tyrosine hydroxylase mRNA translation by cAMP in midbrain dopaminergic neurons (2008), Mol. Pharmacol., 73, 1816-1828.
[Zhang 2007b] Zhang, Y.; Xu, H.; He, J.; Yan, B.; Jiang, W.; Li, X.; Li, X.M. Quetiapine reverses altered locomotor activity and tyrosine hydroxylase immunoreactivity in rat caudate putamen following long-term haloperidol treatment (2007), Neurosci. Lett., 420, 66-71.
[Perfume 2007] Perfume, G.; Morgazo, C.; Nabhen, S.; Batistone, A.; Hope, S.I.; Bianciotti, L.G.; Vatta, M.S. Short-term regulation of tyrosine hydroxylase activity and expression by endothelin-1 and endothelin-3 in the rat posterior hypothalamus (2007), Regul. Pept., 142, 69-77.
[Wallace 2007] Wallace, L.J. A small dopamine permeability of storage vesicle membranes and end product inhibition of tyrosine hydroxylase are sufficient to explain changes occurring in dopamine synthesis and storage after inhibition of neuron firing (2007), Synapse, 61, 715-723.
[Jin 2008] Jin, C.M.; Yang, Y.J.; Huang, H.S.; Lim, S.C.; Kai, M.; Lee, M.K. Induction of dopamine biosynthesis by l-DOPA in PC12 cells: implications of L-DOPA influx and cyclic AMP (2008), Eur. J. Pharmacol., 591, 88-95.
[Tank 2008] Tank, A.W.; Xu, L.; Chen, X.; Radcliffe, P.; Sterling, C.R. Post-transcriptional regulation of tyrosine hydroxylase expression in adrenal medulla and brain (2008), Ann. N. Y. Acad. Sci., 1148, 238-248.
[Wang 2009] Wang, S.; Sura, G.R.; Dangott, L.J.; Fitzpatrick, P.F. Identification by hydrogen/deuterium exchange of structural changes in tyrosine hydroxylase associated with regulation (2009), Biochemistry, 48, 4972-4979.
[Lehtonen 2009] Lehtonen, S.; Maennistoe, P.T.; Raasmaja, A. Expression of tyrosine hydroxylase in the striatum of atipamezole-treated rats (2009), Eur. J. Pharm. Sci., 36, 602-604.
[Chow 2009] Chow, M.S.; Eser, B.E.; Wilson, S.A.; Hodgson, K.O.; Hedman, B.; Fitzpatrick, P.F.; Solomon, E.I. Spectroscopy and kinetics of wild-type and mutant tyrosine hydroxylase: mechanistic insight into O2 activation (2009), J. Am. Chem. Soc., 131, 7685-7698.
[James 2008] James, P.; Rivier, C.; Lee, S. Presence of corticotrophin-releasing factor and/or tyrosine hydroxylase in cells of a neural brain-testicular pathway that are labelled by a transganglionic tracer (2008), J. Neuroendocrinol., 20, 173-181.
[Lee 2008b] Lee, H.Y.; Naha, N.; Ullah, N.; Jin, G.Z.; Kong, I.K.; Koh, P.O.; Seong, H.H.; Kim, M.O. Effect of the co-administration of vitamin C and vitamin E on tyrosine hydroxylase and Nurr1 expression in the prenatal rat ventral mesencephalon (2008), J. Vet. Med. Sci., 70, 791-797.
[Talas 2009] Talas, Z.S.; Ozdemir, I.; Gok, Y.; Ates, B.; Yilmaz, I. Role of selenium compounds on tyrosine hydroxylase activity, adrenomedullin and total RNA levels in hearts of rats (2009), Regul. Pept., 159, 137-141.
[Daubner 2011] Daubner, S.C.; Le, T.; Wang, S. Tyrosine hydroxylase and regulation of dopamine synthesis (2011), Arch. Biochem. Biophys., 508, 1-12.
[Eser 2010] Eser, B.; Fitzpatrick, P. Measurement of intrinsic rate constants in the tyrosine hydroxylase reaction (2010), Biochemistry, 49, 645-652.
[Wang 2011] Wang, S.; Lasagna, M.; Daubner, S.C.; Reinhart, G.D.; Fitzpatrick, P.F. Fluorescence spectroscopy as a probe of the effect of phosphorylation at serine 40 of tyrosine hydroxylase on the conformation of its regulatory domain (2011), Biochemistry, 50, 2364-2370.
[Nakashima 2011] Nakashima, A.; Mori, K.; Kaneko, Y.S.; Hayashi, N.; Nagatsu, T.; Ota, A. Phosphorylation of the N-terminal portion of tyrosine hydroxylase triggers proteasomal digestion of the enzyme (2011), Biochem. Biophys. Res. Commun., 407, 343-347.
[Daubner 2013] Daubner, S.C.; Avila, A.; Bailey, J.O.; Barrera, D.; Bermudez, J.Y.; Giles, D.H.; Khan, C.A.; Shaheen, N.; Thompson, J.W.; Vasquez, J.; Oxley, S.P.; Fitzpatrick, P.F. Mutagenesis of a specificity-determining residue in tyrosine hydroxylase establishes that the enzyme is a robust phenylalanine hydroxylase but a fragile tyrosine hydroxylase (2013), Biochemistry, 52, 1446-1455.
[Zhang 2014] Zhang, S.; Huang, T.; Ilangovan, U.; Hinck, A.P.; Fitzpatrick, P.F. The solution structure of the regulatory domain of tyrosine hydroxylase (2014), J. Mol. Biol., 426, 1483-1497.
[Fatemi Tabatabaie 2017] Fatemi Tabatabaie, S.R.; Mehdiabadi, B.; Mori Bakhtiari, N.; Tabandeh, M.R. Silver nanoparticle exposure in pregnant rats increases gene expression of tyrosine hydroxylase and monoamine oxidase in offspring brain (2017), Drug Chem. Toxicol., 40, 440-447 .
[Chen 2017] Chen, Y.; Lian, Y.; Ma, Y.; Wu, C.; Zheng, Y.; Xie, N. The expression and significance of tyrosine hydroxylase in the brain tissue of Parkinsons disease rats (2017), Exp. Ther. Med., 14, 4813-4816 .
[Briggs 2014b] Briggs, G.; Bulley, J.; Dickson, P. Catalytic domain surface residues mediating catecholamine inhibition in tyrosine hydroxylase (2014), J. Biochem., 155, 183-193 .
[Parra 2016] Parra, L.A.; Baust, T.B.; Smith, A.D.; Jaumotte, J.D.; Zigmond, M.J.; Torres, S.; Leak, R.K.; Pino, J.A.; Torres, G.E. The molecular chaperone Hsc70 interacts with tyrosine hydroxylase to regulate enzyme activity and synaptic vesicle localization (2016), J. Biol. Chem., 291, 17510-17522 .
[Jorge-Finnigan 2017] Jorge-Finnigan, A.; Kleppe, R.; Jung-Kc, K.; Ying, M.; Marie, M.; Rios-Mondragon, I.; Salvatore, M.F.; Saraste, J.; Martinez, A. Phosphorylation at serine 31 targets tyrosine hydroxylase to vesicles for transport along microtubules (2017), J. Biol. Chem., 292, 14092-14107 .
[Ekhteiari Salmas 2018] Ekhteiari Salmas, R.; Durdagi, S.; Gulhan, M.F.; Duruyurek, M.; Abdullah, H.I.; Selamoglu, Z. The effects of pollen, propolis, and caffeic acid phenethyl ester on tyrosine hydroxylase activity and total RNA levels in hypertensive rats caused by nitric oxide synthase inhibition experimental, docking and molecular dynamic studies (2018), J. Biomol. Struct. Dyn., 36, 609-620 .
[Banerjee 2014] Banerjee, K.; Wang, M.; Cai, E.; Fujiwara, N.; Baker, H.; Cave, J.W. Regulation of tyrosine hydroxylase transcription by hnRNP K and DNA secondary structure (2014), Nat. Commun., 5, 5769 .
[Senthilkumaran 2016] Senthilkumaran, M.; Johnson, M.E.; Bobrovskaya, L. The effects of insulin-induced hypoglycaemia on tyrosine hydroxylase phosphorylation in rat brain and adrenal gland (2016), Neurochem. Res., 41, 1612-1624 .